The lipid biosynthesis pathway in Nannochloropsis
Lipid Production from Nannochloropsis. Xiao-Nian Ma, et al. Mar Drugs. 2016 Apr;14(4):61. PMC4849066, F4

The lipid biosynthesis pathway in Nannochloropsis. (a) The carbon metabolic pathways related to lipid synthesis; (b) The proposed PUFA biosynthesis pathway. PDHC, pyruvate dehydrogenase complex; ACCase, acetyl-CoA carboxylase; FAS, fatty acid synthase; ME, malic enzyme; LPAT, lysophosphatidate acyltransferase; PAP, phosphatidic acid phosphatase; DGAT, diacylglycerol acyltransferase; PUFA, polyunsaturated fatty acid; TCA cycle, tricarboxylic acid cycle; PPP, pentose phosphate pathway.
